Organism: Homo sapiens

Ligands in cell-cell communication lists:
1. IL4 (Interleukin-4): listed by Baccin 2019 (via LIANA), CellCall (via LIANA), CellChatDB (via LIANA), CellChatDB v2, CellTalkDB, ConnectomeDB2025, EMBRACE (via LIANA), Guide to Pharmacology (via LIANA), HPMR (via LIANA), Kirouac 2010 (via LIANA), LRdb, NicheNet v1, NicheNet v2, OmniPath ligrecextra, Pavlicev 2017, Qiao 2014, Ramilowski 2015, connectomeDB2020, iTALK; IL4 signalling; secreted signaling; KEGG: hsa04060; secreted ligand; literature supported; stimulation; cytokine; PMID 7918378, 11786020, 9874253, 8266078, 10219247, 2278997, 18243101, 23597562, 7721786, 17312100, 10850446, 2307934, 12704343, 8639787, 21889455, 31387945, 23331499, 18852293, 17145710, 11815609
2. IL13 (Interleukin-13): listed by Baccin 2019 (via LIANA), CellCall (via LIANA), CellTalkDB, ConnectomeDB2025, EMBRACE (via LIANA), Guide to Pharmacology (via LIANA), HPMR (via LIANA), LRdb, NicheNet v1, NicheNet v2, OmniPath ligrecextra, Pavlicev 2017, Qiao 2014, Ramilowski 2015, connectomeDB2020, iTALK; secreted ligand; literature supported; stimulation; cytokine; PMID 8920992, 12704343, 11709756, 18243101, 19880493, 33961781, 7721786, 22952195, 11313257, 8910586, 26554818
3. IL21 (Interleukin-21): listed by CellCall (via LIANA), Cellinker (via LIANA), LIANA consensus, NicheNet v2
4. L-Fucose: listed by MetaLinksDB; metabolite binding; score 800
5. PCDHGB6 (Protocadherin gamma-B6): listed by NicheNet v2
6. ROBO2 (Roundabout homolog 2): listed by NicheNet v1; predicted
7. SDK1 (Protein sidekick-1): listed by NicheNet v1; predicted
8. SIGLEC8 (Sialic acid-binding Ig-like lectin 8): listed by NicheNet v2
9. interleukin (IL4): listed by Kirouac 2010

Receptor: IL4R
Protein name: Interleukin-4 receptor subunit alpha